Pathway figure: Good Cholesterol Gone Bad? HDL and COVID-19
Paper: Good Cholesterol Gone Bad? HDL and COVID-19. George E. G. Kluck, et al. Int J Mol Sci. 2021 Oct;22(19):10182. PMC8507803, F2
Candidate Homo sapiens genes, from OCR of the figure and alias matching: ABCA1, APOA1, PON1, APOM, LCAT, CETP, TG, ABCG1, APOB

Caption: Biosynthesis and metabolism of HDL. The biosynthesis of HDL starts with the synthesis and secretion of apolipoprotein (Apo) A-1 as a lipid-free protein from hepatocytes. Through the efflux mediated by the transporter ATP-binding cassette transporter (ABC)-A1, ApoA1 obtains phospholipids (PL) and unesterified cholesterol (UC) from cells to form a disc-shaped nascent HDL particle. These particles take up additional PL and UC through ABCA1-mediated efflux. Lecithin:cholesterol acyltransferase (LCAT) converts UC into the more hydrophobic cholesteryl ester (CE), which is taken to the center of the HDL, shaping HDL into a spherical particle. Spherical HDL serves as an acceptor for UC efflux mediated by ABCG1 and SR-B1. Cholesteryl ester transfer protein (CETP) mediates the exchange of cholesteryl esters in HDL with triglycerides in ApoB-containing lipoproteins, reducing the HDL cholesterol levels. HDL cholesterol (UC and CE) is directly cleared in the liver via SR-B1, which mediates a process called selective lipid uptake in which the lipid moiety of HDL is taken up by cells and the lipid-depleted particle returns to the circulation. Cholesterol taken up in the liver can either be recycled into newly assembled ApoB-containing lipoproteins or can undergo net excretion into the bile. A similar SR-B1-mediated pathway of selective lipid uptake from HDL occurs in steroidogenic cells of the adrenal gland, testes, and ovary to support steroid hormone biosynthesis.Black dotted arrows represent the movement or conversion of cholesterol. Solid black arrows represent the movement or conversion of HDL particles.
